MNXR100202: Alpha-N-acetylglucosaminyltransferase II

Reaction: UDP (MNXM1102128) + Heparan sulfate, precursor 3 (MNXM11787) = UDP-N-acetyl-alpha-D-glucosamine (MNXM1104529) + Heparan sulfate, precursor 2 (MNXM11786)
Not balanced or not checked.
Compounds:
- UDP (MNXM1102128; chebi:58223), C9H11N2O12P2, charge -3, SMILES O=C1C=CN([C@@H]2O[C@H](COP(=O)([O-])OP(=O)([O-])[O-])[C@@H](O)[C@H]2O)C(=O)N1
- Heparan sulfate, precursor 3 (MNXM11787; biggM:hs_pre3)
- UDP-N-acetyl-alpha-D-glucosamine (MNXM1104529; chebi:57705), C17H25N3O17P2, charge -2, SMILES CC(=O)N[C@H]1[C@@H](OP(=O)([O-])OP(=O)([O-])OC[C@H]2O[C@@H](N3C=CC(=O)NC3=O)[C@H](O)[C@@H]2O)O[C@H](CO)[C@@H](O)[C@@H]1O
- Heparan sulfate, precursor 2 (MNXM11786; biggM:hs_pre2)

The same reaction in each source database:
- BiGG GLCNACT2g (Alpha-N-acetylglucosaminyltransferase II): H+ + Heparan sulfate, precursor 3 + UDP C9H11N2O12P2 = Heparan sulfate, precursor 2 + UDP-N-acetyl-D-glucosamine
